Pilocytic astrocytoma
Homo sapiens pathway, WikiPathways WP2253
Classified as: mitogen activated protein kinase signaling pathway; glioma pathway; cancer; pilocytic astrocytoma; malignant astrocytoma

This pathway shows the relationship between BRAF signaling and the development and behavior of pilocytic astrocytoma (PA), normally induced by MAPK pathway activation. 

BRAF is related in two alternative mechanisms in MAPK activation. The first is oncogenic fusion between SRGAP3 and RAF1, highlighted in yellow.  The second is a 3 basepair insertion in BRAF (KIAA1549), also highlighted in yellow. 

This pathway is based on Figure 3 "An overview of MAPK pathway alterations in PAs" from Jones et al.

Interactions (the order is not curated; it follows the arrows of the diagram):
1. [MAPK cascade] stimulates RTK
2. HRAS:KRAS:NRAS:GDP complex modifies HRAS:KRAS:NRAS:GTP complex (catalysed by RTK (itself stimulated by SOS1:GRB2:PTPN11 complex); PMID 17496910)
3. HRAS:KRAS:NRAS:GTP complex modifies HRAS:KRAS:NRAS:GDP complex (catalysed by NF1)
4. HRAS:KRAS:NRAS:GTP complex stimulates (RAF1, BRAF)
5. (RAF1, BRAF) stimulates MEK
6. MEK stimulates ERK
7. ERK stimulates Transcription factors
8. ERK stimulates Cytoplasmic targets
9. Transcription factors stimulates Cell growth Survival Motility
10. Cytoplasmic targets stimulates Cell growth Survival Motility

Genes and proteins (9): SOS1, GRB2, RAF1, PTPN11, NF1, BRAF, HRAS, KRAS, NRAS

Metabolites: GDP, GTP

Linked pathways: MAPK cascade
Diagram labels: RAS in "off" state; RAS in "on" state; SRGAP3:RAF1 fusion protein; KIAA1549:BRAF fusion protein; Nucleus
Notes on components:
- RTK: RTKs have to be activated first
References:
- McKay MM et al. (2007) Integrating signals from RTKs to ERK/MAPK. Oncogene. PMID 17496910
- Jones DT et al. (2009) Oncogenic RAF1 rearrangement and a novel BRAF mutation as alternatives to KIAA1549:BRAF fusion in activating the MAPK pathway in pilocytic astrocytoma. Oncogene. PMID 19363522